Pathway: polypeptide chain elongation
Organism: Limosilactobacillus reuteri (strain DSM 20016) (Lactobacillus reuteri)

Class: Protein biosynthesis

Member: Elongation factor P, gene efp (Lreu_1581), UniProt A5VLU9
  Location: Cytoplasm
  Function: Involved in peptide bond synthesis. Stimulates efficient translation and peptide-bond synthesis on native or reconstituted 70S ribosomes in vitro. Probably functions indirectly by altering the affinity of the ribosome for aminoacyl-tRNA, thus increasing their reactivity as acceptors for peptidyl transferase.
  Evidence for the pathway: by sequence model
